EC 2.8.4.1: coenzyme-B sulfoethylthiotransferase (BRENDA) (part 2 of 4)

Gunsalus, R.P.; Wolfe, R.S. Methyl coenzyme M reductase from Methanobacterium thermoautotrophicum. Resolution and properties of the components (1980), J. Biol. Chem., 255, 1891-1895.
Organisms: Methanobacterium bryantii, Methanobacterium formicicum, Methanosarcina barkeri, Methanospirillum hungatei, Methanothermobacter thermautotrophicus, no activity in Methanobrevibacter ruminantium, no activity in Methanobrevibacter ruminantium M-1
Protein: M.o.H. and M.o.H.G. [Methanobacterium bryantii]
Substrates and products: methyl-coenzyme M + coenzyme B -> methane + CoM-S-S-CoB (in presence of H2 as source of electrons, requires Mg2+ and catalytic ATP) [Methanothermobacter thermautotrophicus]; ability of the hydrogenase to reduce a number of artificial and naturally occurring electron acceptors is examined [Methanothermobacter thermautotrophicus]
Metals and ions: Mg2+ [Methanothermobacter thermautotrophicus]
Activators (+): omission of the component A, B or C, as well as methyl coenzyme M, H2, Mg2+ or ATP leads to complete loss of activity and methane biosynthesis [Methanothermobacter thermautotrophicus]
Inhibitors (-): CO (little blocking effect on the hydrogenase function of component A) [Methanothermobacter thermautotrophicus]; O2 (total loss of activity of hydrogenase activity of component A) [Methanothermobacter thermautotrophicus]
Specific activity: 0.00046 µmol/min/mg [Methanosarcina barkeri]; 0.000535 µmol/min/mg [Methanobacterium bryantii]; 0.00054 µmol/min/mg [Methanothermobacter thermautotrophicus]; 0.000935 µmol/min/mg [Methanobacterium formicicum]; 0.00094 µmol/min/mg [Methanobacterium bryantii]; 0.001135 µmol/min/mg [Methanospirillum hungatei]
Subunits: three components: A 500000 Da hydrogenase activity for reduction of viologen dyes, coenzyme F-420 or flavins, B 1000 Da oxygen labile and C 130000 Da, gel-filtration [Methanothermobacter thermautotrophicus]
pH optimum: 6 (assay at) [Methanothermobacter thermautotrophicus]; 7 (for hydrogenase of component A) [Methanothermobacter thermautotrophicus]
Temperature optimum: 60 °C (assay) [Methanothermobacter thermautotrophicus]; 60 °C (for hydrogenase of component A) [Methanothermobacter thermautotrophicus]
Thermal stability: 95 °C (10 min under anaerobic conditions, heat-labile components A and C lose activity) [Methanothermobacter thermautotrophicus]; 121 °C (1-2 h, heat-stable component B, no loss of activity) [Methanothermobacter thermautotrophicus]
Storage: ice bath temperature, hydrogenase stable 3-4 weeks [Methanothermobacter thermautotrophicus]
Oxidation stability: oxygen causes irreversible loss of methane forming activity, component C is oxygen-stable [Methanothermobacter thermautotrophicus]
Purification: anaerobic conditions, ion-exchange column, gel-filtration [Methanothermobacter thermautotrophicus]

Hallam, S.J.; Girguis, P.R.; Preston, C.M.; Richardson, P.M.; DeLong, E.F. Identification of methyl coenzyme M reductase A (mcrA) genes associated with methane-oxidizing archaea (2003), Appl. Environ. Microbiol., 69, 5483-5491.
Organisms: Methanocaldococcus jannaschii, Methanosarcina barkeri, Methanospirillum hungatei, Methanothermobacter thermautotrophicus
Natural substrates and products: methyl coenzyme M + coenzyme B -> methane + CoM-S-S-CoB (the enzyme catalyzes the final step in methanogenesis) [Methanosarcina barkeri, Methanothermobacter thermautotrophicus, Methanospirillum hungatei, Methanocaldococcus jannaschii]
Substrates and products: methyl coenzyme M + coenzyme B -> methane + CoM-S-S-CoB [Methanosarcina barkeri, Methanothermobacter thermautotrophicus, Methanospirillum hungatei, Methanocaldococcus jannaschii]
Application: analysis (identifying methanotrophic archaea with mcrA sequences) [Methanosarcina barkeri, Methanothermobacter thermautotrophicus, Methanospirillum hungatei, Methanocaldococcus jannaschii]
Names used: methyl coenzyme M reductase A [Methanosarcina barkeri, Methanothermobacter thermautotrophicus, Methanospirillum hungatei, Methanocaldococcus jannaschii]

Dhillon, A.; Lever, M.; Lloyd, K.G.; Albert, D.B.; Sogin, M.L.; Teske, A. Methanogen diversity evidenced by molecular characterization of methyl coenzyme M reductase A (mcrA) genes in hydrothermal sediments of the Guaymas Basin (2005), Appl. Environ. Microbiol., 71, 4592-4601.
Organisms: uncultured soil bacterium
Protein: the methanogenic community in hydrothermally active sediments of Guaymas Basin (Gulf of California, Mexico) is analyzed by PCR amplification, cloning, and sequencing of methyl coenzyme M reductase genes. Members of the Methanomicrobiales and Methanosarcinales dominate the mcrA clone libraries from the upper 15 cm of the sediments. Within the H2 /CO2 - and formate-utilizing family Methanomicrobiales, two mcrA and 16S rRNA lineages are closely affiliated with cultured species of the genera Methanoculleus and Methanocorpusculum. The most frequently recovered mcrA PCR amplicons within the Methanomicrobiales does not branch with any cultured genera. Within the nutritionally versatile family Methanosarcinales, one 16S rRNA amplicon and most of the mcrA PCR amplicons are affiliated with the obligately acetate utilizing species Methanosaeta concilii. The mcrA clone libraries also includes phylotypes related to the methyl-disproportionating genus Methanococcoides. Two mcrA and two 16S rRNA lineages within the Methanosarcinales are unrelated to any cultured genus
Application: analysis (methanogen diversity evidenced by molecular characterization of methyl coenzyme M reductase A genes in hydrothermal sediments of the Guaymas Basin)
Names used: methyl coenzyme M reductase A

Shima, S.; Thauer, R.K. Methyl-coenzyme M reductase and the anaerobic oxidation of methane in methanotrophic Archaea (2005), Curr. Opin. Microbiol., 8, 643-648.
Organisms: 
Names used: methyl-coenzyme M reductase methanotrophic archaeon []
Organism: methanotrophic archaeon []

Ermler, U. On the mechanism of methyl-coenzyme M reductase (2005), Dalton Trans., 2005, 3451-3458.
Organisms: Methanothermobacter marburgensis
Substrates and products: methyl coenzyme M + coenzyme B -> methane + CoM-S-S-CoB (discussion of mechanism)
Cofactors: F-430
Subunits: hexamer ((alphabetagamma)2)
Names used: MCR; methyl-coenzyme M reductase

Tang, Q.; Carrington, P.E.; Horng, Y.C.; Maroney, M.J.; Ragsdale, S.W.; Bocian, D.F. X-ray absorption and resonance Raman studies of methyl-coenzyme M reductase indicating that ligand exchange and macrocycle reduction accompany reductive activation (2002), J. Am. Chem. Soc., 124, 13242-13256.
Organisms: Methanothermobacter marburgensis
Substrates and products: methyl-coenzyme M + coenzyme B -> methane + CoM-S-S-CoB
Cofactors: F-430 (cofactor F430 undergoes a significant conformational change when it binds to the enzyme. Conversion from MCRox1 to MCRred1 involves major conformational rearrangements, which are propose to be due to a 2-electron reversible reduction of the hydrocorphin ring of F430)

Harmer, J.; Finazzo, C.; Piskorski, R.; Bauer, C.; Jaun, B.; Duin, E.C.; Goenrich, M.; Thauer, R.K.; Van Doorslaer, S.; Schweiger, A. Spin density and coenzyme M coordination geometry of the ox1 form of methyl-coenzyme M reductase: A Pulse EPR Study (2005), J. Am. Chem. Soc., 127, 17744-17755.
Organisms: Methanothermobacter marburgensis
Substrates and products: methyl-coenzyme M + coenzyme B -> methane + CoM-S-S-CoB (spin density and coenzyme M coordination geometry of the ox1 form of methyl-coenzyme M reductase)

Rother, M.; Boccazzi, P.; Bose, A.; Pritchett, M.A.; Metcalf, W.W. Methanol-dependent gene expression demonstrates that methyl-coenzyme M reductase is essential in Methanosarcina acetivorans C2A and allows isolation of mutants with defects in regulation of the methanol utilization pathway (2005), J. Bacteriol., 187, 5552-5559.
Organisms: Methanosarcina acetivorans C2A
Substrates and products: methyl coenzyme M + coenzyme B -> methane + CoM-S-S-CoB (the enzyme is essential in Methanosarcina acetivorans C2A)
Names used: methyl-coenzyme M reductase

Goenrich, M.; Duin, E.C.; Mahlert, F.; Thauer, R.K. Temperature dependence of methyl-coenzyme M reductase activity and of the formation of the methyl-coenzyme M reductase red2 state induced by coenzyme B (2005), J. Biol. Inorg. Chem., 10, 333-342.
Organisms: Methanothermobacter marburgensis
Cofactors: F-430 (prosthetic group)
Metals and ions: Ni (the niuckel porphinoid F-430 must be in the Ni(I) oxidation state for the enzyme to be active. The active enzyme exhibits an axial Ni(I)-based electron paramagnetic resonance signal and a UV-vis spectrum with an absorption maximum at 385 nM. This state is called the MCR-red1 state. When the temperature is lowered below 20°C the perecentage of MCR in the red2 state decreases and that in the red1 state increases. These changes with temperature are fully reversible. At most 50% of the enzyme is converted to the MCR-red2 state under all experimental conditions)

Mahlert, F.; Grabarse, W.; Kahnt, J.; Thauer, R.K.; Duin, E.C. The nickel enzyme methyl-coenzyme M reductase from methanogenic archaea: in vitro interconversions among the EPR detectable MCR-red1 and MCR-red2 states (2002), J. Biol. Inorg. Chem., 7, 101-112.
Organisms: Methanothermobacter marburgensis
Cofactors: F-430 (tightly bound nickel porphinol. The enzyme is active only when its prosthetic group in in the NI(I)-reduced state)
Metals and ions: Ni (enzyme contains the tightly-bound nickel porphinol F-430 as prosthetic group)

Mahlert, F.; Bauer, C.; Jaun, B.; Thauer, R.K.; Duin, E.C. The nickel enzyme methyl-coenzyme M reductase from methanogenic archaea: In vitro induction of the nickel-based MCR-ox EPR signals from MCR-red2 (2002), J. Biol. Inorg. Chem., 7, 500-513.
Organisms: Methanothermobacter marburgensis
Metals and ions: Ni (the active purified enzyme exhibits the axial EPR signal MCR-red1 and in the presence of coenzyme M and coenzyme B the rhombic signal MCR-red2, both derived from Ni(I). Two other EPR-detectable states of the enzyme, observed in vivo and in vitro designated MCR-ox1 and MCR-ox2 have quite different nickel EPR signals and are inactive. In vitro the MCR-red2 state is converted into the MCR-ox1 state by the addition of polysulfide and into a light-sensitive MCR-ox2 state by the addition of sulfite. In the presence of O2 the MCR-red2 state is converted into a novel third state designated MCR-ox3 and exhibits two EPR signals similar but not identical to MCR-ox1 and MCR-ox2)
Names used: MCR; methyl-coenzyme M reductase

Duin, E.C.; Signor, L.; Piskorski, R.; Mahlert, F.; Clay, M.D.; Goenrich, M.; Thauer, R.K.; Jaun, B.; Johnson, M.K. Spectroscopic investigation of the nickel-containing porphinoid cofactor F(430). Comparison of the free cofactor in the (+)1, (+)2 and (+)3 oxidation states with the cofactor bound to methyl-coenzyme M reductase in the silent, red and ox forms (2004), J. Biol. Inorg. Chem., 9, 563-576.
Organisms: Methanothermobacter marburgensis
Cofactors: F-430 (nickel-containing porphinoid cofactor F-430. Comparison of the free cofactor in the (+)1, (+)2 and (+)3 oxidation states with the cofactor bound to methyl-coenzyme M reductase in the silent, red and ox forms)
Metals and ions: Ni (contains the nickel-containing porphinoid cofactor F-430)
Purification: in the silent, red1c, or ox1 states
Names used: MCR; methyl-coenzyme M reductase

Goenrich, M.; Mahlert, F.; Duin, E.C.; Bauer, C.; Jaun, B.; Thauer, R.K. Probing the reactivity of Ni in the active site of methyl-coenzyme M reductase with substrate analogues (2004), J. Biol. Inorg. Chem., 9, 691-705.
Organisms: Methanothermobacter marburgensis
Substrates and products: ethyl coenzyme M + coenzyme B -> ethane + CoM-S-S-CoB (1% of the activity with methyl coenzyme M); methyl coenzyme M + coenzyme B -> methane + CoM-S-S-CoB
Cofactors: F-430 (prosthetic group has to be in the Ni(I) oxidation state for the enzyme to be active)
Inhibitors (-): 2-bromoethanesulfonate (reversible); 3-bromopropane sulfonate; 3-Bromopropionate (irreversible); 3-iodopropane sulfonate; 4-bromobutyrate; allyl-coenzyme M (reversible); cyano-coenzyme M (irreversible); propyl-coenzyme M (reversible); seleno-coenzyme M (irreversible); trifluoromethyl coenzyme M (irreversible)
Ki: 0.1 mM for 2-bromoethanesulfonate; 2 mM for allyl-coenzyme M; 5 mM for propyl-coenzyme M
KM: 5 mM for methyl coenzyme M; 20 mM for ethyl coenzyme M
Names used: methyl-coenzyme M reductase

Tatsuoka, N.; Mohammed, N.; Mitsumori, M.; Hara, K.; Kurihara, M.; Itabashi, H. Phylogenetic analysis of methyl coenzyme-M reductase detected from the bovine rumen (2004), Lett. Appl. Microbiol., 39, 257-260.
Organisms: Methanogenic bacterium
Names used: methyl coenzyme-M reductase
Organism: from bovine rumen fluid

Dey, M.; Kunz, R.C.; Van Heuvelen, K.M.; Craft, J.L.; Horng, Y.C.; Tang, Q.; Bocian, D.F.; George, S.J.; Brunold, T.C.; Ragsdale, S.W. Spectroscopic and computational studies of reduction of the metal versus the tetrapyrrole ring of coenzyme F430 from methyl-coenzyme M reductase (2006), Biochemistry, 45, 11915-11933.
Organisms: Methanothermobacter marburgensis
Natural substrates and products: the enzyme catalyzes the final step in methane biosynthesis by methanogenic archaea
Cofactors: coenzyme F430 (a redox-active nickel tetrahydrocorphin bound at the active site, contains low-spin Ni(II), determination of the cofactor reduction site at the exocyclic ketone group by NMR study, mass spectrometry, and QM/MM computations, conversion of F430 to F330 reduces the hydrocorphin ring but not the metal, reduction of F430 with Ti(III) citrate to generate F380, corresponding to the active MCRred1 state, reduces the Ni(II) to Ni(I) but does not reduce the tetrapyrrole ring system, overview)
Metals and ions: Ni2+ (in the coenzyme F430, a redox-active nickel tetrahydrocorphin bound at the active site)
Purification: native enzyme
Names used: MCR; methyl-coenzyme M reductase

Dey, M.; Kunz, R.C.; Lyons, D.M.; Ragsdale, S.W. Characterization of alkyl-nickel adducts generated by reaction of methyl-coenzyme M reductase with brominated acids (2007), Biochemistry, 46, 11969-11978.
Organisms: Methanothermobacter marburgensis
Reaction and mechanism: methyl-CoM + CoB = CoM-S-S-CoB + methane (mechanism, nucleophilic attack of Ni(I)-MCRred1 on the methyl group of methyl-SCoM generates a methyl-Ni intermediate); methyl-CoM + CoB = CoM-S-S-CoB + methane (Two reaction mechanisms for methane formation distinguishable by the first step of catalysis, overview)
Natural substrates and products: CH3-S-CoM + HS-CoB -> CoM-S-S-CoB + methane (i.e. methyl-coenzyme M + coenzyme B); methyl-coenzyme M + N-(7-mercaptoheptanoyl)threonine 3-O-phosphate (coenzyme B) -> methane + CoB-S-S-CoM (i.e. methyl-SCoM; product: a the mixed disulfide); MCR catalyzes the final step in the biological synthesis of methane. Using coenzyme B, CoBSH, as the two-electron donor, MCR reduces methyl-coenzyme M, methyl-SCoM, to methane and the mixed disulfide, CoB-S-S-CoM. MCR contains coenzyme F430, an essential redox-active nickel tetrahydrocorphin, at its active site. The active form of MCR, MCRred1, contains Ni(I)-F430
Substrates and products: CH3-S-CoM + HS-CoB -> CoM-S-S-CoB + methane (i.e. methyl-coenzyme M + coenzyme B, selectivity of the MCR reaction toward nucleophilic attack by Ni(I)); methyl-coenzyme M + N-(7-mercaptoheptanoyl)threonine 3-O-phosphate (coenzyme B) -> methane + CoM-S-S-CoB (i.e. methyl-SCoM; product: a the mixed disulfide); methylmercaptopropionate + HS-CoB -> ? (is about 110fold less reactive than the natural substrate methyl-SCoM); the enzyme performs reactions with brominated acid, 4-bromobutyric acid to 16-bromohexadecanoic acid, analogously to the reaction of MCRred1, the active Ni(I)-F430 containing enzyme form, to generate a methyl-Ni(III) intermediate in methane formation with the natural substrate, methyl-SCoM, substrate specificity and acivities, overview
Cofactors: coenzyme F430 (an essential redox-active nickel tetrahydrocorphin, bound at the active site, the active form of MCR, MCRred1, contains Ni(I)-F430); F-430 (with Ni(I) oxidation state, selectivity of the MCR reaction toward nucleophilic attack by Ni(I))
Inhibitors (-): 3-bromopropane sulfonate (BPS, forms an alkyl-Ni(III) species with MCRred1is that elicits the MCRPS EPR signal; irreversible inhibition); 4-bromobutane sulfonate (when reacted with 4-bromobutyrate, MCRred1 forms the alkyl-Ni(III) MCRXA state and then self-reactivation to regenerate the Ni(I) MCRred1 state and a bromocarboxy ester); bromopropionate; inhibition mechanism, brominated carboxylic acids, with carbon chain lengths of 4-16, all give rise to an alkyl-Ni intermediate with an EPR signal similar to that of the MCRPS species, brominated carboxylic acids mimic the interactions of BPS and methyl-SCoM at the MCR active site, overview
Ki: 0.00005 mM for 3-bromopropane sulfonate
KM: steady-state kinetics of MCRred1 with brominated acids, overview; transient kinetics study, overview
pH optimum: 7.6 (assay at)
Temperature optimum: 25 °C (assay at)
Names used: MCR; methyl-coenzyme M reductase

Kahnt, J.; Buchenau, B.; Mahlert, F.; Krueger, M.; Shima, S.; Thauer, R.K. Post-translational modifications in the active site region of methyl-coenzyme M reductase from methanogenic and methanotrophic archaea (2007), FEBS J., 274, 4913-4921.
Organisms: Methanocaldococcus jannaschii, Methanococcus voltae, Methanoculleus thermophilus, Methanopyrus kandleri, Methanosarcina barkeri, Methanothermobacter marburgensis
Protein: gene mcrA; isozyme MCR I [Methanocaldococcus jannaschii]; isozymes MCR I, gene mcrA; isozyme MCR I [Methanoculleus thermophilus]; mcrA (Q49605) (gene mcrA) [Methanopyrus kandleri]; gene mcrA [Methanosarcina barkeri]; isozymes MCR I and MCR II, gene mcrA; isozymes MCR I and MCR II [Methanothermobacter marburgensis]
Reaction and mechanism: methyl-CoM + CoB = CoM-S-S-CoB + methane (in the active site region of both isozymes, five modified amino acids occur determined by mass spectrometry: thioglycine alpha445, forming a thioxo peptide/thioamide bond with tyrosine alpha446, S-methylcysteine alpha452, 2-(S)-methylglutamine alpha400, 1-N-methylhistidine alpha257 and 5-(S)-methylarginine alpha271) [Methanothermobacter marburgensis]; methyl-CoM + CoB = CoM-S-S-CoB + methane (in the active site region of both isozymes, modified amino acids occur determined by mass spectrometry: thioglycine alpha445, forming a thioxo peptide/thioamide bond with tyrosine alpha446, 2-(S)-methylglutamine alpha400, 1-N-methylhistidine alpha257 and 5-(S)-methylarginine alpha271) [Methanocaldococcus jannaschii, Methanopyrus kandleri]; methyl-CoM + CoB = CoM-S-S-CoB + methane (in the active site region of both isozymes, modified amino acids occur determined by mass spectrometry: thioglycine alpha445, forming a thioxo peptide/thioamide bond with tyrosine alpha446, S-methylcysteine alpha452, 1-N-methylhistidine alpha257 and 5-(S)-methylarginine alpha271) [Methanosarcina barkeri]; methyl-CoM + CoB = CoM-S-S-CoB + methane (in the active site region of both isozymes, modified amino acids occur determined by mass spectrometry: thioglycine alpha445, forming a thioxo peptide/thioamide bond with tyrosine alpha446, S-methylcysteine alpha452, 2-(S)-methylglutamine alpha400, and 1-N-methylhistidine alpha257) [Methanococcus voltae]; methyl-CoM + CoB = CoM-S-S-CoB + methane (in the active site region of both isozymes, modified amino acids occur determined by mass spectrometry: thioglycine alpha445, forming a thioxo peptide/thioamide bond with tyrosine alpha446, S-methylcysteine alpha452, 2-(S)-methylglutamine alpha400, and 5-(S)-methylarginine alpha271) [Methanoculleus thermophilus]
Natural substrates and products: CH3-S-CoM + HS-CoB -> CoM-S-S-CoB + methane (MCR catalyzes the methane-forming step in methanogenic archaea) [Methanosarcina barkeri, Methanocaldococcus jannaschii, Methanococcus voltae, Methanoculleus thermophilus, Methanothermobacter marburgensis, Methanopyrus kandleri]; methyl-coenzyme M + N-(7-mercaptoheptanoyl)threonine 3-O-phosphate (coenzyme B) -> methane + CoM-S-S-CoB (the enzyme catalyzes the methane forming step in methane biosynthesis by methanogenic archaea; product: a the mixed disulfide) [Methanosarcina barkeri, Methanocaldococcus jannaschii, Methanopyrus kandleri, Methanococcus voltae, Methanoculleus thermophilus, Methanothermobacter marburgensis]
Substrates and products: CH3-S-CoM + HS-CoB -> CoM-S-S-CoB + methane (MCR contains a thioxo peptide bond and methylated amino acids in the active site region, the number of methylated amino acids varies between species, overview) [Methanosarcina barkeri, Methanocaldococcus jannaschii, Methanococcus voltae, Methanoculleus thermophilus, Methanothermobacter marburgensis, Methanopyrus kandleri]; methyl-coenzyme M + N-(7-mercaptoheptanoyl)threonine 3-O-phosphate (coenzyme B) -> methane + CoM-S-S-CoB (i.e. methyl-SCoM; product: a the mixed disulfide) [Methanosarcina barkeri, Methanocaldococcus jannaschii, Methanopyrus kandleri, Methanococcus voltae, Methanoculleus thermophilus, Methanothermobacter marburgensis]
Cofactors: coenzyme F430 (2 mol of the nickel tetrapyrrole coenzyme F430, tightly bound, per enzyme hexamer, nickel is in the Ni(I) state in the active enzyme) [Methanosarcina barkeri, Methanocaldococcus jannaschii, Methanopyrus kandleri, Methanococcus voltae, Methanoculleus thermophilus, Methanothermobacter marburgensis]; F-430 (with Ni(I) oxidation state) [Methanosarcina barkeri, Methanocaldococcus jannaschii, Methanococcus voltae, Methanoculleus thermophilus, Methanothermobacter marburgensis, Methanopyrus kandleri]
Post-translational modification: side-chain modification (methylation of residues in the active site, e.g. at His257, 5fold methylation in isozyme MCR I, overview) [Methanocaldococcus jannaschii, Methanoculleus thermophilus, Methanothermobacter marburgensis]; side-chain modification (methylation of residues in the active site, e.g. at His257, overview) [Methanosarcina barkeri, Methanococcus voltae, Methanopyrus kandleri]
Subunits: hexamer (alpha2beta2gamma2) [Methanosarcina barkeri, Methanocaldococcus jannaschii, Methanopyrus kandleri, Methanococcus voltae, Methanoculleus thermophilus, Methanothermobacter marburgensis]
Molecular weight: 300000 Da [Methanosarcina barkeri, Methanocaldococcus jannaschii, Methanopyrus kandleri, Methanococcus voltae, Methanoculleus thermophilus, Methanothermobacter marburgensis]
Names used: MCR [Methanosarcina barkeri, Methanocaldococcus jannaschii, Methanopyrus kandleri, Methanococcus voltae, Methanoculleus thermophilus, Methanothermobacter marburgensis]; methyl-coenzyme M reductase [Methanosarcina barkeri, Methanocaldococcus jannaschii, Methanopyrus kandleri, Methanococcus voltae, Methanoculleus thermophilus, Methanothermobacter marburgensis]

Mbofana, C.; Zimmer, M. Effect of the methyl-coenzyme-M reductase protein matrix on the hole-size and nonplanar deformations of coenzyme F430 (2006), Inorg. Chem., 45, 2598-2602.
Organisms: Methanothermobacter thermautotrophicus
Cofactors: coenzyme F430 (structure analysis using crystal structure PDB code 1MRO, and conformational changes during catalysis, free cofactor F430 is thermally unstable, it first epimerizes to 13-epi F430 and then in a second epimerization to 12,13-diepi F430, nonplanar deformations, overview)
Names used: methyl-coenzyme-M reductase

Kunz, R.C.; Horng, Y.C.; Ragsdale, S.W. Spectroscopic and kinetic studies of the reaction of bromopropanesulfonate with methyl-coenzyme M reductase (2006), J. Biol. Chem., 281, 34663-34676.
Organisms: Methanothermobacter marburgensis
Protein: i.e. Methanothermobacter thermoautotrophicum strain Marburg
Reaction and mechanism: methyl-CoM + CoB = CoM-S-S-CoB + methane (two possible catalytic mechanisms, overview)
Natural substrates and products: methyl-coenzyme M + N-(7-mercaptoheptanoyl)threonine 3-O-phosphate (coenzyme B) -> methane + CoB-S-S-CoM (i.e. methyl-SCoM; product: a the mixed disulfide); MCR also appears to initiate anaerobic methane oxidation, the reverse methanogenesis
Substrates and products: conversion of MCRox1 toMCRred1 by Ti(III)citrate, bromopropanesulfonate is an alternative substrate of MCR in an ionic reaction that is coenzyme B-independent and leads to debromination of bromopropanesulfonate and formation of a distinct state with an EPR signal that is assigned to a Ni(III)-propylsulfonate species, propanesulfonate formation also occurs in steady-state reactions in the presence of Ti(III) citrate
Cofactors: coenzyme F430 (the nickel-containing tetrapyrrole is essential for the reaction, and is bound to the active site)
Inhibitors (-): 1-butanesulfonate; 1-propanesulfonate; 2-bromoethanesulfonate; 3-bromopropanesulfonate (irreversible, strong inhibitor and competitive substrate); 3-Bromopropionate; 3-chloropropanesulfonyl chloride; 3-mercapto-1-propanesulfonate; 4-bromobutanesulfonate; 4-bromobutyrate; 4-Chlorobutyrate
KM: steady-state and rapid kinetics, MCRred1-catalyzed cleavage of the C-S bond of methyl-SCoM requires the other substrate, HSCoB, even under single turnover conditions
pH optimum: pH 10.0 is optimal for activation of MCRox1 to MCRred1 with Ti(III) citrate; 7-7.6 (assay at)
Temperature optimum: 20-25 °C (assay at)
Temperature range: 4-65 °C
Purification: purification of native MCRox1, and of native MCRred1, the latter by ammonium sulfate fractionation and ion exchange chromatography
Names used: methyl-coenzyme M reductase

Kern, D.I.; Goenrich, M.; Jaun, B.; Thauer, R.K.; Harmer, J.; Hinderberger, D. Two sub-states of the red2 state of methyl-coenzyme M reductase revealed by high-field EPR spectroscopy (2007), J. Biol. Inorg. Chem., 12, 1097-1105.
Organisms: Methanothermobacter marburgensis
Protein: i.e. Methanothermobacter thermoautotrophicum strain Marburg, DSM 2133; or Methanothermobacter thermoautotrophicum strain Marburg, DSM 2133
Natural substrates and products: CH3-S-CoM + HS-CoB -> CoM-S-S-CoB + methane (i.e. methyl-coenzyme M + coenzyme B); the enzyme catalyzes the formation of methane from methyl-coenzyme M and coenzyme B in methanogenic archaea
Substrates and products: CH3-S-CoM + HS-CoB -> CoM-S-S-CoB + methane (i.e. methyl-coenzyme M or 2-methylmercaptoethanesulfonate + coenzyme B or N-7-mercaptoheptanoylthreonine phosphate); MCR reduction/oxidation state, electron paramagnetic resonance status analysis, detailed overview
Cofactors: coenzyme F430 (each active site has the nickel porphyrinoid F430 as a prosthetic group, in the active state, F430 contains the transition metal in the Ni(I) oxidation state); F-430 (the enzyme has two structurally interlinked active sites embedded in an alpha2beta2gamma2 subunit structure. Each active site has the nickel porphyrinoid F430 as a prosthetic group. In the active state, F430 contains the transition metal in the Ni(I) oxidation state)
Metals and ions: Ni2+ (each active site has the nickel porphyrinoid F430 as a prosthetic group, in the active state, F430 contains the transition metal in the Ni(I) oxidation state)
Source tissue: growth temperature 65°C
Subunits: enzyme structure analysis in reduced and oxidized state, the enzyme has two structurally interlinked active sites embedded in an a2b2c2 subunit structure, overview; the enzyme has two structurally interlinked active sites embedded in an alpha2beta2gamma2 subunit structure. Each active site has the nickel porphyrinoid F430 as a prosthetic group
Purification: active native MCR; native enzyme, during purification the enzyme lost its MCR-red2 signal owing to the removal of HS-CoB
Names used: MCR; methyl-coenzyme M reductase

Shinzato, N.; Enoki, M.; Sato, H.; Nakamura, K.; Matsui, T.; Kamagata, Y. Specific DNA binding of a potential transcriptional regulator, inosine 5-monophosphate dehydrogenase-related protein VII, to the promoter region of a methyl coenzyme M reductase I-encoding operon retrieved from Methanothermobacter thermautotrophicus strain DELTAH (2008), Appl. Environ. Microbiol., 74, 6239-6247.
Organisms: Methanothermobacter thermautotrophicus
Protein: a hydrogenotrophic methanogen, strain DELTAH DSM 1053, genes encoded in operons mrt and mcr
Cloning: genes in operons mrt and mcr, DNA and amino acid sequence determination, promoter region, determination of operator regions of the mcr and mrt operons, and of cis elements and trans-acting factors responsible for the gene expression of MCRs by using electrophoretic mobility shift assay and affinity particle purification. IMP dehydrogenase-related protein VII, IMPDH VII encoded by MTH126, is a plausible candidate for the transcriptional regulator of the mcr operon in this methanogen, the binding site of IMPDH VII mostly overlaps the factor B-responsible element-TATA box of the mcr operon, overview. Expression in Escherichia coli strain BL21(DE3)
Names used: MCR I; methyl coenzyme M reductase I

Kunz, R.C.; Dey, M.; Ragsdale, S.W. Characterization of the thioether product formed from the thiolytic cleavage of the alkyl-nickel bond in methyl-coenzyme M reductase (2008), Biochemistry, 47, 2661-2667.
Organisms: Methanothermobacter marburgensis
Natural substrates and products: CH3-S-CoM + HS-CoB -> CoM-S-S-CoB + methane (MCR catalyzes the first proposed step in anaerobic methane oxidation and terminal step in methanogenesis by using N-7-mercaptoheptanolyl-threonine phosphate, i.e. CoB-SH. as the two-electron donor to reduce 2-(methylthiol)-ethane sulfonate, i.e. methyl-SCoM, to methane, and producing the heterodisulfide, CoBS-SCoM)
Substrates and products: CH3-S-CoM + HS-CoB8 -> CoM-S-S-CoB8 + methane (a two-electron transfer reaction); CH3-S-CoM + HS-CoB9 -> CoM-S-S-CoB9 + methane; CH3-S-CoM3 + HS-CoB8 -> CoM3-S-S-CoB8 + methane; MCR substrate specificity and reactivation activity of different thiols, e.g. 2-mercaptoethanol, DTT, Na2S, and cysteine, kinetics, overview
Cofactors: F-430 (the active site of MCR includes a noncovalently bound Ni tetrapyrrolic coenzyme F430, which is in the Ni(I) state in the active enzyme, MCRred1)
Inhibitors (-): bromopropanesulfonate (BPS, a potent inhibitor and reversible redox inactivator that reacts with MCRred1 to form an EPR-active state called MCRPS, which is an alkyl-nickel species. Treatment of MCRPS with free thiol containing compounds leads to reconvertion to the active MCRred1 state)
KM: stopped flow kinetics, overview; 0.016 mM for HS-CoB8 (pH 10.0, 25°C); 0.46 mM for HS-CoB9 (pH 10.0, 25°C); 3.5 mM for CH3-S-CoM (pH 10.0, 25°C); 62 mM for CH3-S-CoM3 (pH 10.0, 25°C)
pH optimum: 10 (assay at)
Temperature optimum: 25 °C (assay at)
Names used: MCR; methyl-coenzyme M reductase

Harmer, J.; Finazzo, C.; Piskorski, R.; Ebner, S.; Duin, E.C.; Goenrich, M.; Thauer, R.K.; Reiher, M.; Schweiger, A.; Hinderberger, D.; Jaun, B. A nickel hydride complex in the active site of methyl-coenzyme M reductase: implications for the catalytic cycle (2008), J. Am. Chem. Soc., 130, 10907-10920.
Organisms: Methanothermobacter marburgensis
Protein: isozyme MCR I
Natural substrates and products: CH3-S-CoM + HS-CoB -> CoM-S-S-CoB + methane (key step in the convertion of C1 substrates or acetate to methane thereby providing energy for the cell)
Substrates and products: CH3-S-CoM + HS-CoB -> CoM-S-S-CoB + methane (the active enzyme is in the MCRred1c form, coordinated ligands of the two paramagnetic MCRred2 states, reduction and oxidation states and critical bond activation step, detailed overview)
Cofactors: F-430 (active in Ni(I) oxidation state, inactive in Ni(II) state, binding structure and oxidation states, hyperfine interactions of protons, detailed overview)
Inhibitors (-): HS-CoM (the unmethylated coenzyme M is a reversible competitive inhibitor)
Purification: active native isozyme MCR I in presence of HS-CoM
Names used: MCR; methyl-coenzyme M reductase

Hinderberger, D.; Ebner, S.; Mayr, S.; Jaun, B.; Reiher, M.; Goenrich, M.; Thauer, R.K.; Harmer, J. Coordination and binding geometry of methyl-coenzyme M in the red1m state of methyl-coenzyme M reductase (2008), J. Biol. Inorg. Chem., 13, 1275-1289.
Organisms: Methanothermobacter marburgensis
Protein: strain DSM 2133, gene mcrA
Reaction and mechanism: methyl-CoM + CoB = CoM-S-S-CoB + methane (reaction mechanism, different varaints, the Ni(I) center is assumed to attack the thioether sulfur of CH3-S-CoM, generating -CH3 and the thiolate complex CoM-SNi(II)F430 as intermediates, detailed overview)
Natural substrates and products: CH3-S-CoM + HS-CoB -> CoM-S-S-CoB + methane
Substrates and products: CH3-S-CoM + HS-CoB -> CoM-S-S-CoB + methane (i.e. methyl-coenzyme M + coenzyme B)
Cofactors: F-430 (with Ni(I) oxidation state)
Purification: active native enzyme to homogeneity
Names used: MCR; methyl-coenzyme M reductase A